ammonium 2,3,3,3-tetrafluoro-2-(heptafluoropropoxy)-propanoate (part 1 of 2)
Rattus norvegicus, Comparative Toxicogenomics Database, MeSH C000611729

Ammonium 2,3,3,3-tetrafluoro-2-(heptafluoropropoxy)-propanoate results in decreased expression of mRNA:
- 6430548M08Rikl, A2m, A3galt2, Aadac, Aamdc, Abat, Abca8a, Abcc8, Abcc9, Abcg3l2, Abcg3l4, Abcg5, Abhd2, Abhd8, Abi3, Abr, Abracl, Acadsb, Acap1, Acap3, Acbd4, Ache, Acnat1, Acnat2, Acp5, Acsbg1, Acss1, Acvrl1, Ada, Adam11, Adam15, Adam17, Adamts7, Adamtsl2, Adap2, Adar, Adcy4, Adcy5, Adcy7, Add2, Add3, Adgre1, Adgre5, Adgrg5, Adgrl1, Adgrl4, Adora2a, Adora3, Adra2b, Adrb1, Afap1l2, Afm, Agfg2, Agpat1, Agpat4, Ahnak, Ahsg, Ahsp, Aif1, Akap8l, Akna, Akr1b1, Akr1c1, Akr1c12, Akr1c8, Alas2, Alb, Albfm1, Alcam, Aldh1a3, Aldh1l1, Aldh3b1, Alox15, Alox5, Alox5ap, Als2, Amacr, Ambp, Amdhd1, Amy1, Angptl2, Angptl3, Ankrd46, Ankrd54, Anks4b, Anxa2, Anxa3, Anxa5, Aopep, Aox3, Ap1s2, Apaf1, Apbb1ip, Apcdd1, Apcs, Aplf, Apoa2, Apoa4, Apoa5, Apobec1, Apoc2, Apoc4, Apoh, Apol3l1, Apol7bl1, Apold1, Apom, Apon, Aqp1, Aqp5, Aqp9, Arap1, Arap3, Arc, Arhgap15, Arhgap22, Arhgap24, Arhgap25, Arhgap26, Arhgap27, Arhgap33, Arhgap4, Arhgap45, Arhgap9, Arhgdib, Arhgef19, Arhgef25, Arhgef26, Arhgef28, Arid5a, Arl11, Armc9, Arpc1b, Arrb1, Arrb2, Arrdc3, Art2b, Arvcf, Asb2, Asl, Aspg, Asrgl1, Ass1, Atg16l2, Atoh8, Atp1b3, Atp2a3, Atp2b2, Atp8a1, Atp8b2 (PMID 38583503)
- Atxn7l1, Avpr1a, Axl, B4galt5, Baat, Bag4, Basp1, Batf, Batf3, Bbox1, Bcam, Bcat1, Bcl3, Bcl6b, Bco2, Bean1, Bfsp1, Bgn, Birc2, Blk, Blnk, Bmal2, Bmf, Bmp5, Bnip2, Bok, Brca1, Brd10, Brwd1, Btg2, Btk, C11h3orf70, C1qa, C1qb, C1qc, C1qtnf5, C1r, C1rl, C1s, C2cd2, C2cd2l, C2h1orf162, C3, C3ar1, C4bpa, C4bpb, C5, C5ar2, C5l1, C6, C7, C8a, C8b, C8h19orf38, C9, Cabp1, Cabp2, Cadm3, Cadm4, Calhm6, Calml4, Capg, Caprin2, Ca1, Slc40a1, Ca11, Ca2, Ca3, Ca5a, Card11, Card14, Casp1, Cav2, Cbr2, Cbx6, Cc2d2a, Ccdc126, Ccdc80, Ccdc88b, Ccdc88c, Ccl19, Ccl21, Ccl4, Ccl5, Ccl6, Ccm2l, Ccn1, Ccnd2, Ccnf, Ccng2, Ccnl1, Ccr2, Ccr5, Ccr7, Cd163, Cd177, Cd1d1, Cd2, Cd200r1l, Cd209f, Cd22, Cd24, Cd274, Cd300a, Cd300c2, Cd300le, Cd302, Cd33, Cd34, Cd37, Cd38, Cd3e, Cd3g, Cd44, Cd48, Cd5, Cd52, Cd53, Cd6, Cd63, Cd68, Cd7, Thy1, Cd74, Cd79b, Cd83, Cd84, Cd86, Cd8a, Cd8b, Cd9, Cd93, Cdc25b, Cdc7, Cdcp1, Cdh1, Cdh2, Cdo1, Celf2, Cerk, Ces1c, Ces1d, Cfap95, Cfd, Cfh, Cfhr2, Cfhr4, Cfi, Cfp, Cgrrf1, Chac1, Chi3l1 (PMID 38583503)
- Chka, Chp2, Chrne, Chst12, Chsy1, Ciita, Cirop, Cish, Cited2, Ckb, Clcn2, Cldn1, Cldn14, Cldn2, Cldn4, Clec10a, Clec1b, Clec2l, Clec4a1, Clec4a3, Clec4f, Clec7a, Clic2, Clstn1, Cmklr1, Cmtm7, Cnn2, Col12a1, Col14a1, Col1a2, Col22a1, Col27a1, Col3a1, Col5a1, Col5a2, Col6a2, Col6a3, Col6a6, Cops9, Coq10a, Coro1a, Cotl1, Cox4i2, Cp, Cpb2, Cpe, Cpeb4, Cpq, Cpxm1, Crem, Crip1, Crip2, Crlf2, Crlf3, Cryab, Crybg1, Crybg2, Crym, Csf1, Csf1r, Csf2ra, Csf2rb, Csf3r, Csrnp1, Csrnp2, Csrp1, Ctdspl, Ctla2a, Ctrl, Ctsc, Ctse, Ctss, Ctsw, Cttnbp2nl, Cxcl1, Cxcl10, Cxcl16, Cxcl2, Cxcr3, Cxcr4, Cyba, Cybb, Cyld, Cyp1a2, Cyp2c11, Cyp2f4, Cyp2t1, Cyp3a18, Cyp3a62, Cyp3a73, Cyp3a9, Cyp4f1, Cyp4f6, Cyp4v3, Cyp8b1, Cyrib, Cyth4, Cytip, Daam1, Dab1, Dap, Daxx, Dbf4, Dclk2, Dcst1, Ddx60, Def6, Dennd1c, Des, Dgka, Dhfr, Dhh, Dhrs7l1, Dhx58, Dio1, Dlc1, Dll1, Dnajb5, Dnajc12, Dnase2, Dnmt3b, Dock2, Dock4, Dock8, Dok1, Dok2, Dok3, Dpep1, Dpp4, Dpt, Dpys, Dpysl2, Dpysl5, Dram1, Dsp, Dstl1, Dtnb, Dtx3l, Dtx4, Dusp1, Dusp5, Dusp6, Dusp7, Ece1, Edar, Edn1, Ednra, Efemp2, Efhc1, Egfl7 (PMID 38583503)
- Egfr, Egr1, Ehbp1l1, Ehd2, Eif2ak2, Elapor1, Elf3, Elmo1, Eln, Emb, Emilin2, Eml4, Emp2, Emp3, Enpep, Enpp1, Enpp3, Epb41l2, Epb41l3, Epb42, Ephb6, Epsti1, Erbb2, Erg, Eri2, Ero1b, Errfi1, Etnppl, Ets1, Eva1b, Eva1c, Evi2a, Evi2b, Evi5l, Evl, Eya2, Ezr, F11, F13b, F2rl1, F5, F9, Fam107a, Fam117b, Fam131a, Fam133b, Fam13b, Fam167a, Fam193b, Fam234b, Fam43a, Fam78b, Far1, Fbln2, Fbln5, Fbn1, Fbxo33, Fcer1g, Fcgr1a, Fcgr2a, Fcgr2a-ps1, Fcgr3a, Fcna, Fcnb, Fcrl1, Fcrla, Fermt3, Fes, Fetub, Fga, Fgb, Fgd2, Fgf1, Fgfr4, Fgg, Fgl1, Fgl2, Fgr, Fhip1a, Firrm, Flna, Flnc, Flt3, Fmnl1, Fmo1, Fmo3, Fn1, Fn3k, Fnbp1, Fnbp4, Folr2, Fos, Fosb, Fosl2, Foxn3, Foxo3, Frmd4a, Fstl1, Fut4, Fut8, Fuz, Fxyd2, Fxyd5, Fyb1, Fzd1, Fzd5, Gab2, Gabbr1, Gabrr2, Gadd45g, Galnt10, Garnl3, Gas2l3, Gas6, Gask1b, Gbp2, Gbp4, Gbp5, Gbp6, Gbp7, Gc, Gcgr, Gcnt3, Gcsam, Gdf2, Gem, Gen1, Gfap, Gga2, Ggt1, Ggta1, Gimap1, Gimap9, Gimd1, Gja1, Gkn3, Glb1l2, Glipr1, Glipr2, Gls, Gls2, Glul, Glyat, Gm2a, Gmfg, Gmip, Gna15, Gnb4, Gne, Gng11, Gng2 (PMID 38583503)
- Gnmt, Got1, Gpld1, Gpnmb, Gpr132, Gpr146, Gpr162, Gpr68, Gpr88, Gpsm3, Grap2, Grn, Gsap, Gsdmd, Gstp3, Gucy1b2, Gvin1, Gys1, Gzmb, Gzmk, Gzmm, H4f3, Habp2, Hal, Hao1, Hao2, Hba-a3, Hbegf, Hck, Hcls1, Hcst, Hdhd3, Heca, Helz2, Heph, Herc6, Hes6, Hexim1, Heyl, Hgd, Hip1, Hk2, Hk3, Hmgb2, Hopx, Hoxa2, Hp, Hpcal1, Hpgds, Hps5, Hrg, Hrgl1, Hsd11b1, Hsd17b2, Hsd3b5, Hsf4, Hsh2d, Hspa12b, Htra1, Icam5, Icoslg, Ido2, Ier2, Ier3, Ifgga2l1, Ifi44, Ifi47, Ifih1, Ifit1bl, Ifit2, Ifit3, Ifitm1, Ifitm10, Ifitm2, Ifitm3, Ifngr1, Ifnlr1, Igf1, Igf2, Igfals, Igfbp3, Igfbp7, Igsf6, Ikbke, Ikzf1, Il10, Il10ra, Il15, Il16, Il17ra, Il18, Il18bp, Il1a, Il1b, Il1rn, Il21r, Il2rb, Il2rg, Il33, Il3ra, Il6r, Il7, Il7r, Inava, Inmt, Inpp5d, Insm1, Iqce, Drc9, Iqgap1, Irag2, Irf1, Irf4, Irf5, Irf7, Irf8, Irgm, Irs2, Itga2b, Itga9, Itgad, Itgal, Itgam, Itgax, Itgb1bp2, Itgb2, Itgb7, Itih1, Itih3, Itih4, Ivns1abp, Jag1, Jag2, Jak2, Jam3, Jaml, Jcad, Jchain, Jun, Kat2b, Kcna2, Kcnab2, Kcnj8, Kcnn2, Kcnn4, Kctd12, Kctd17, Kdm3a, Kel, Kif12 (PMID 38583503)
- Kif26a, Kifc1, Klf13, Klf6, Klhdc8a, Klhdc8b, Klhl18, Klhl32, Klhl5, Klhl6, Klrg1, Klrk1, Kmo, Kndc1, Kng1, Kng2, Krt16, Krt2, Ksr2, Lag3, Lama2, Lama4, Lama5, Lamb1, Lamb2, Laptm5, Lat, Lat2, Lbp, Lbr, Lcat, Lck, Lcn2, Lcp1, Lcp2, Ldaf1, Ldhb, Ldlrad1, Leap2, Lect2, Leprot, Lfng, Lgals1, Lgals2, Lgals3bp, Lgals5, Lgmn, Lhfpl6, Lhx6, Lilra5, Lilrb3, Limd2, Lin7a, Lipc, Lmo2, Lmod1, Lnpep, Loxl2, Loxl4, Lpxn, Lrat, Lratd1, Lrp5, Lrrc25, Lrrc49, Lrrk1, Lsp1, Lst1, Lta4h, Ltbp2, Ltbp4, Ltc4s, Ly49si3l1, Ly6c, Ly6e, Ly75, Ly86, Lyc2, Lyl1, Lyn, Lypd8l1, Lyz2, Madd, Maf, Mafb, Mall, Man1c1, Map3k10, Map3k14, Map3k20, Map3k21, Map3k5, Map4, Map4k1, Map4k5, Mapk11, Mapk8ip1, Marco, Marf1, Marveld1, Mast3, Matk, Mbl1, Mboat1, Mcemp1, Mcm3, Mcpt10, Megf6, Metrnl, Mfap2, Mfap4, Mfng, Mfsd2a, Mgam, Mgat4b, Mgp, Mical1, Mlc1, Mlkl, Mmp12, Mnda, Mob3a, Morc3, Mov10, Mpc1, Mpdz, Mpeg1, Mpv17l, Mrc1, Mreg, Ms4a4c, Ms4a6a, Ms4a6b, Ms4a6bl1, Ms4a6c, Ms4a7, Msn, Mst1r, Mt1a, Mt1-ps3, Mt2, Mtcl1, Mug5, Mx1, Mx2, Mxra7, Mxra8, Mybl1, Myh11, Myl9 (PMID 38583503)
- Mylip, Mylk, Myo1b, Myo1f, Myo1g, Myo5c, Myof, Myrf, Mzb1, Naaa, Nab2, Nabp1, Naga, Napsa, Narf, Nat1, Nat8, Nat8f2, Nat8f5, Ncf1, Ncf2, Ncf4, Nckap1l, Nckap5l, Ndst2, Nectin3, Nemp1, Net1, Neurl3, Nfam1, Nfat5, Nfe2, Nfe2l2, Nfil3, Nfkbie, Nfkbiz, Ngef, Ngp, Nherf1, Nherf2, Nlrp12, Nmrk1, Nod1, Nod2, Nos2, Nostrin, Notum, Nox4, Npl, Npr1, Npy, Nr4a1, Nrbp2, Nrep, Nrros, Nrtn, Nrxn2, Nt5c, Nt5e, Ntf3, Ntn1, Ntsr1, Nudt4, Nxpe5, Oaf, Oas1a, Oas1b, Oas1i, Oas3, Oasl, Oasl2, Oat, Obp3, Obsl1, Olr1585, Olr35, Or6s1, Orai2, Orc2, Ostf1, Otulinl, Oxr1, P2ry13, P2ry6, Pak1, Palm, Papss2, Paqr5, Paqr8, Parp14, Parp9, Parvg, Pax5, Pcare, Pcbp4, Pcdh18, Pck1, Pcolce, Pcsk1, Pde7b, Pdgfb, Pdgfc, Pdgfrb, Pdlim7, Pdzrn3, Pecam1, Pf4, Pgghg, Pgm2l1, Pgm5, Phlda1, Phldb1, Phldb2, Phospho1, Phtf1, Phtf2, Phyh, Pi16, Pid1, Pik3ap1, Pik3c3, Pik3cd, Pik3r1, Pim1, Pim2, Pip4k2a, Pirb, Pitpnm1, Piwil4, Pkd1l2, Pkdcc, Pkhd1, Pklr, Pkm, Pla1a, Pla2g2a, Pla2g2d, Pla2g4a, Plac8, Plat, Plau, Plcb2, Plcd1, Plcd3, Pld4, Plek, Plekhf1, Plekhg2, Plekhh3, Plekho2 (PMID 38583503)
- Plekhs1, Plscr1, Plscr2, Pltp, Plvap, Plxnb1, Plxnc1, Pnoc, Pnp, Pnpla6, Pon3, Popdc2, Pou3f1, Ppfia4, Ppm1m, Ppp1r12c, Ppp1r14a, Ppp1r1b, Ppp1r9b, Ppp2r5e, Ppt1, Pradc1, Praf2, Prex1, Prg2, Prg4, Prkab1, Prkcb, Prkcd, Procr, Prodh1, Proz, Prr16, Prr29, Prrt1, Prss23, Prx, Psmb8, Pstpip1, Ptafr, Ptbp3, Ptger1, Ptger3, Ptgs1, Pth1r, Ptk2b, Ptpn18, Ptpn7, Ptprc, Ptprcap, Ptprf, Ptprj, Ptprn, Ptpro, Ptprs, Ptpru, Pwwp2b, Pxdn, Pycard, Pzp2, R3hcc1l, Rab13, Rab27a, Rab29, Rab31, Rab32, Rab3il1, Rab40b, Rab6b, Rac2, Rad54l2, Ralgds, Rgl1, Ramp1, Ranbp17, Rara, Rasa4, Rasal3, Rasgrp1, Rasgrp2, Rasgrp3, Rassf4, Rassf5, Rbbp9, Rbl2, Rbp1, Rcan1, Rcl1, Rcsd1, Rdh7, Relb, Renbp, Reps2, RGD1559575, RGD1559600, Rgn, Rgs1, Rgs10, Rgs14, Rgs19, Rgs2, Rgs3, Rgs4, Rgs5, Rgs6, Rgsl2h, Rhd, Rhoh, Rida, Rig1, Rilpl2, Rin3, Ripk1, Ripk3, Ripor3, Ripply1, Rmnd5a, Rnase11, Rnaseh2c, Rnd2, Rnf141, Rnf144b, Rnf157, Rnf19a, Rnf19b, Rnf39, Ror1, Rpap3, Rpp25, Rps6ka2, Rps6ka3, RT1-A2, RT1-Bb, RT1-CE14, RT1-CE2, RT1-Da, RT1-Db1, RT1-DMa, RT1-DMb, RT1-DOa, RT1-M2, RT1-M3-1, RT1-N2, RT1-N3, RT1-S3, RT1-T24-3, RT1-T24-4, Rtn4rl2, Rtp4, Runx3 (PMID 38583503)
- S100a10, S100a11, S100a3, S100a4, S100a6, S100a8, S100a9, S1pr5, Sall2, Samd9l, Samhd1, Sash3, Sat2, Satb1, Scimp, Scn1b, Sctr, Scyl3, Sdc2, Sdc3, Sdf2l1, Sdr9c7, Sds, Sebox, Sec14l1, Selenop, Sell, Selp, Selplg, Sema3g, Sema4a, Sema6c, Septin1, Septin6, Septin8, Serpina11, Serpina3c, Serpina3l, Spi1, Serpina3n, Serpina4, Serpinb1a, Sertad1, Sertad4, Sez6, Sgip1, Sgpp2, Sh3bp1, Sh3yl1, Shc2, Shf, Shisa3, Shisa5, Shroom3, Siglec1, Siglecf, Sik1, Sipa1, Sirpa, Skap1, Skap2, Sla, Slamf9, Slc11a1, Slc13a4, Slc13a5, Slc15a3, Slc16a10, Slc16a2, Slc17a2, Slc17a3, Slc17a4, Slc19a2, Slc1a2, Slc22a21, Slc22a8, Slc25a15, Slc25a21, Slc25a23, Slc25a24, Slc25a25, Slc25a36, Slc25a38, Slc25a45, Slc25a48, Slc26a6, Slc28a2, Slc29a3, Slc29a4, Slc2a1, Slc2a2, Slc2a6, Slc30a3, Slc37a2, Slc37a4, Slc38a2, Slc39a8, Slc41a2, Slc41a3, Slc43a2, Slc43a3, Slc44a1, Slc47a2, Slc4a1, Slc6a13, Slc6a6, Slc7a7, Slc8a1, Slc8b1, Slco1a1, Slco1b2, Slco2b1, Slfn1, Slfn2, Slfn5, Slfn9, Slit3, Slpi, Smc6, Smpd3, Smtn, Snai2, Snapc3, Snca, Snn, Socs2, Socs3, Sod3, Sorcs2, Sord, Xdh, Sox17, Sox5, Sp100, Spag1, Spats2l, Specc1, Spmip4, Spn, Spon2, Spp1, Spp2, Spred3, Spsb2, Sptb, Src, Srgn, Ssbp4, Sstr3, Ssx2ip, St14, St3gal1 (PMID 38583503)
- St6gal1, St8sia1, St8sia4, Stac3, Stag1, Stard13, Stard8, Stat3, Stx2, Stx7, Styx, Sult1c2a, Sult2a6, Syde1, Syk, Syn1, Syne1, Synj1, Synm, Syt3, Sytl2, Tac3, Taf7, Tagln, Tagln2, Tal1, Tap1, Tbc1d10b, Tbc1d10c, Tbc1d2b, Tbc1d32, Tbkbp1, Tbx21, Tbxas1, Tcf21, Tcf24, Tcirg1, Tcp11l2, Tead3, Tek, Telo2, Tent5c, Tesc, Tet2, Tex13b, Tf, Tfcp2, Tfec, Tgfb1, Thbd, Themis2, Tifa, Tifab, Timd2, Timp1, Tle2, Tle4, Tlr1, Tlr10, Tlr12, Tlr13, Tlr2, Tlr4, Tlr7, Tlr8, Tm4sf1, Tm6sf1, Tm7sf2, Tmc6, Tmcc2, Tmem106a, Tmem119, Tmem150b, Tmem160, Tmem176a, Tmem229b, Tmem240, Tmem25, Tmem273, Tmem38b, Tmem51, Tmem86a, Tnfaip3, Tnfaip8, Tnfaip8l2, Tnfaip8l3, Tnfrsf11a, Tnfrsf14, Tnfrsf18, Tnfsf13, Tnfsf13b, Tnrc6c, Tns1, Topbp1, Tp53i11, Tpm2, Tpm4, Trib1, Trim2, Trim21, Trim34, Trim5, Trpm3, Trpm7, Tsc22d1, Tspan13, Tspan15, Ttll7, Ttr, Tube1, Twf2, Tyk2, Tyrobp, Uap1l1, Uba7, Ubash3a, Ubash3b, Unc119, Unc13d, Unc5cl, Unc93b1, Upb1, Upp1, Ushbp1, Usp18, Slc22a30, Vash1, Vasn, Vav1, Vav3, Vcam1, Vil1, Vim, Vipr1, Vsig4, Vsir, Vtn, Vwf, Vxn, Was, Wdfy4, Wdr62, Wfdc1, Whrn, Wipf1, Wipi1, Wsb1, Wtip, Wwp1, Xaf1 (PMID 38583503)
- Xcr1, Xiap, Xpnpep2, Ypel3, Ythdc2, Zbed6, Zbp1, Zbtb32, Zbtb46, Zcchc24, Zcwpw1, Zdhhc23, Zeb2, Zfat, Zfp18, Zfp318, Zfp36, Zfp36l1, Zfp7, Zfp710, Zfp715, Zfp729, Zfp748, Zfp821, Zmynd10, Znfx1, Zp2 (PMID 38583503)
- Agl, Aldob, Apoa1, Apoc3, Clu, Crebbp, Fabp2, Fabp7, Fbp1, Fh, Gapdh, H6pd, Idh1, Idh2, Mdh1, Mdh2, Pdhb, Pdk1, Pgm2, Ppara, Pygl, Slc27a5, Ugp2 (PMID 33126064)
- Slc5a5, Ttf1 (PMID 34246126)
- Ppargc1a (PMID 33983380)

Ammonium 2,3,3,3-tetrafluoro-2-(heptafluoropropoxy)-propanoate results in increased expression of mRNA:
- Aars1, Aatf, Abca4, Abcb1a, Abcc3, Abcc4, Abcd2, Abcd3, Abhd1, Abhd10, Abhd11, Abhd12, Abhd15, Abhd16a, Abhd3, Abo3, Acaa1a, Acaa1b, Acaca, Acacb, Acad11, Acad9, Acadvl, Acat1, Acbd6, Acly, Aco2, Acot1, Acot12, Acot2, Acot3, Acot4, Acot7, Acot8, Acp3, Acsf2, Acsf3, Acsm5, Adam22, Adcy10, Adgra1, Adgrg2, Adig, Adm2, Adora1, Adrm1, Adss1, Afg2b, Agk, Ahr, Aifm2, Aig1, Aimp2, Akr1c2, Akt1s1, Alas1, Aldh1a1, Aldh1a7, Alg1, Alg10, Alg12, Alg3, Alg8, Alg9, Alkbh3, Alpl, Amn1, Anapc1, Angel1, Ankrd24, Ankrd39, Anp32b, Anxa7, Aoc1, Ap1m1, Ap3s2, Apeh, Apela, Apex1, Apip, Apmap, Apoo, App, Aqp3, Arhgef16, Arhgef33, Arhgef7, Arih1, Arl14ep, Arsb, Asf1a, Asns, Asnsd1, Astn2, Atad3a, Atf4, Atf6, Atl3, Atmin, Atp5f1b, Atp5f1c, Atp5mc1, Atp6v0e2, Babam2, Banf1, Bbs12, Bbs2, Bche, Bckdha, Bcs1l, Bend3, Bhlha15, Bicdl1, Blcap, Bloc1s4, Blvrb, Bmp7, Bmyc, Bola3, Bop1, Borcs8, Bphl, Bpnt1, Bri3bp, Brk1, Bsn, Btf3, Bub3, Bud23, Bysl, C1h11orf86, C1qbp, C2h3orf80, C7h8orf82, Prmt2ip, Cacna2d3, Cacna2d4, Carmil3, Carns1, Cars1, Casp4, Cavin3, Ccdc149, Ccdc51, Ccdc71l, Ccdc86, Ccnq, Cct3, Cct6a, Cd200l1 (PMID 38583503)
- Cd276, Cd36l1, Cdc25a, Cdca7, Cdh20, Cdk5r1, Cep57l1, Cep76, Ces2, Ces2a, Ces2c, Ces2g, Ces2h, Ces2j, Ces4a, Cfap298, Chchd10, Chchd4, Chchd6, Chid1, Chkb, Chp1, Chpf2, Chrna2, Chst2, Ciao2b, Cidea, Cisd3, Cist1, Cks1b, Clcn3, Clcn5, Cldnd1, Cln3, Clpp, Clstn3, Cltb, Clybl, Cmbl, Cmss1, Cmtm8, Coa6, Cog6, Col4a5, Colq, Cops7a, Coq4, Coq7, Coro6, Cox10, Cox11, Cox18, Cox5b, Cox6a1, Cox6a2, Crat, Creb3l3, Creld1, Crot, Cryl1, Cryzl2, Csrp2, Ctf1, Ctps1, Ctsd, Cul2, Cxadr, Cxhxorf38, Cyb561d2, Cyc1, Cyp17a1, Cyp20a1, Cyp2a1, Cyp2a3, Cyp2b1, Cyp2b14, Cyp2b2, Cyp2c12, Cyp2c22, Cyp2c55, Cyp2c6, Cyp2c6v1l1, Cyp2j10, Cyp2j4, Cyp3a2, Cyp3a23-3a1, Cyp4a1, Cyp4a2, Cyp4a3, Cyp4b1, Czib, Dact2, Dbi, Dcakd, Dctpp1, Ddc, Ddhd1, Ddhd2, Ddit3, Ddit4, Ddn, Ddo, Ddx10, Ddx21, Ddx24, Ddx28, Ddx31, Ddx49, Ddx55, Ddx56, Decr1, Dennd2d, Dennd6b, Det1, Dhdds, Dhrs4, Dhrs7b, Dhx37, Dlec1, Dnai4, Dnajb12, Dnajc13, Dnajc15, Dnajc2, Dnajc22, Dnajc5b, Dnal4, Dnase1l2, Dnhd1, Dnph1, Dok7, Dph5, Drc3, Drg1, Dus2, Dus4l, Eaf1, Ebna1bp2, Ebpl, Echdc1, Eci1, Eci2, Eef1akmt4, Eef1e1, Eef2kmt, Efna5, Eif2b1, Eif2b3, Eif2s1, Eif3b (PMID 38583503)
- Eif3c, Eif3d, Eif3g, Eif4a1, Eif4e, Eif4ebp1, Eif5a, Elmod3, Elovl1, Elovl3, Elovl6, Elp1, Elp6, Emc1, Emc6, Emc8, Enc1, Eno1, Enpp5, Ephx1, Ephx2, Eprs1, Ergic2, Erh, Erlin1, Erlin2, Esm1, Etfrf1, Exd2, Exosc2, Exosc4, Exosc5, Exosc6, Faap100, Faap20, Fabp3, Fads1, Fads3, Fam120c, Fam220a, Sack1f, Fam8a1, Fars2, Farsb, Fasn, Fastkd2, Fastkd3, Fbl, Fbxl4, Fbxo21, Fbxo27, Fbxo3, Fdft1, Fdx1, Fgf13, Fgf22, Fgf9, Fitm2, Flad1, Flywch2, Foxd1, Foxq1, Ftsj3, Fuca2, Fundc2, C1h19orf48, Fzd6, G0s2, G6pc3, Gaa, Gadd45a, Gadd45b, Gale, Galnt11, Gapdh, Gar1, Gars1, Gart, Gatc, Gde1, Gdf15, Gemin5, Get4, Gfod2, Gfra3, Ggcx, Ghitm, Gjb2, Gjc3, Glt1d1, Gnaq, Gpam, Gpat3, Gpatch4, Gpcpd1, Gpd1, Gpd2, Gpx2, Gramd2b, Grin2c, Gspt2, Gsta1, Gsta3, Gsta5, Gstcd, Gstk1, Gstm5, Gstt1, Gstt3, Gtf2f2, Gtf2h1, Gtf2h3, Gtpbp2, Gtpbp3, Gtpbp4, H1f10, Hacd2, Hadh, Hadha, Hadhb, Hamp, Hdc, Hddc2, Hdgfl3, Heatr1, Hebp2, Helt, Herpud1, Hgh1, Hibch, Hilpda, Hint2, Hlcs, Hlf, Hmgcl, Hmgn2, Hpdl, Hpgd, Hsd17b13, Hsd17b4, Hsd17b7, Hsd3b2, Hsdl2, Hsf1, Hsf2bp, Hspa4l, Hspa9, Hspb1, Hspe1, Htatip2 (PMID 38583503)
- Iars1, Iars2, Ica1, Idh3b, Ifrd1, Ifrd2, Igdcc3, Igsf11, Ikzf4, Imp3, Imp4, Impa2, Impact, Impdh1, Insig1, Ipo11, Ipo4, Ipo5, Irak1, Itpk1, Jagn1, Jmjd7, Kars1, Kbtbd11, Kbtbd12, Kcnq3, Kctd15, Kctd19, Kdm4a, Kif1b, Klb, Klf10, Klf11, Klf3, Klhl21, Kntc1, Krt23, Kti12, Lactb2, Leng1, Leng8, Lepr, Lhpp, Limk2, Lipe, Lonp1, Lonp2, Lpcat3, Lpin1, Lrpprc, Lrrc51, Lrrc59, Lrrc75a, Lsm2, Lss, Lyplal1, Lyrm2, Lyrm4, Lyrm7, Lyrm9, Lysmd2, Mad2l2, Maip1, Mak16, Malsu1, Map2k1, Map3k13, Mapre3, Mars1, Mars2, Mcat, Mcrip1, Mcrip2, Mdh2, Mdn1, Me1, Mecr, Med10, Med9, Metap1d, Mettl1, Mettl16, Mgll, Micall2, Mid1ip1, Miga2, Miox, Mipep, Mlec, Mllt10, Mlx, Mmab, Mmachc, Mmgt1, Mnd1, Mocs2, Mogs, Mpc2, Mrm1, Mrm2, Mrm3, Mrpl14, Mrpl15, Mrpl17, Mrpl22, Mrpl23, Mrpl24, Mrpl30, Mrpl36, Mrpl38, Mrpl40, Mrpl45, Mrpl47, Mrpl50, Mrpl55, Mrpl57, Mrps10, Mrps18b, Mrps2, Mrps30, Mrps33, Mrps34, Mrps5, Mrps7, Mrto4, Msantd3, Msi2, Mta3, Mterf3, Mthfd1, Mthfd2, Mtmr11, Mtmr12, Mttp, Myc, Myh7b, Myo1c, Myo5b, N4bp2l1, Hemk2, Naa10, Naa20, Naa25, Nars1, Nceh1, Nucleolin, Ndufa10l1, Ndufa3, Ndufab1, Ndufaf3 (PMID 38583503)
- Ndufaf4, Ndufaf6, Ndufc2, Ndufs1, Nenf, Nfe2l1, Nfkbib, Nfu1, Nhp2, Niban1, Nif3l1, Nifk, Nim1k, Nip7, Nipal2, Nkain1, Nle1, Nmb, Nme2, Nme6, Nmral1, Nob1, Noc4l, Nol12, Nol3, Nol6, Nol9, Nolc1, Nop14, Nop16, Nop2, Nop56, Nop58, Nopchap1, Npm1, Npm3, Nqo1, Nr0b2, Nr2c2ap, Nrg1, Nrxn1, Nsfl1c, Nsmce1, Nsun5, Nt5c3b, Nt5dc3, Ntmt1, Nudt19, Nudt2, Nudt7, Nup43, Nutf2, Nxnl1, Ociad1, Ocstamp, Odc1, Odf2l, Oscar, Otop1, Otud6b, Oxsm, P2rx5, P2ry14, Pa2g4, Pabpc1, Pabpc4, Paics, Pak1ip1, Pam16, Pank1, Panx2, Parl, Parp1, Parvb, Pcca, Pcsk4, Pcsk9, Pcyox1, Pde3b, Pdhb, Pdhx, Pdlim1, Pdss1, Pdxp, Pdzd8, Pef1, Peg3, Pes1, Pex11a, Pex11b, Pex11g, Pex12, Pex14, Pex16, Pex19, Pex3, Pfdn4, Pfkfb1, Pgam5, Pgk1, Pgpep1, Pgrmc2, Phb1, Phb1l2, Phb2, Phc1, Phgdh, Pigo, Pik3c2g, Pinx1, Pip4p2, Pir, Pitpnb, Pitrm1, Pkib, Pkp2, Pla2g6, Plbd1, Plce1, Plekha1, Plekha7, Plin2, Plin5, Plk3, Plpp5, Pmm1, Pmm2, Pmpcb, Pno1, Pnpla2, Pold2, Polg2, Polr1e, Polr3d, Polr3g, Polr3gl, Polr3k, Pomc, Por, Pou3f3, Ppan, Ppcs, Ppie, Ppif, Ppm1h, Ppme1, Ppp1r11, Ppp1r14b, Ppp2r2d, Pprc1 (PMID 38583503)
- Prdx3, Preb, Prelid3b, Prkcsh, Prmt1, Prmt3, Prmt5, Prmt7, Prps1, Prrg4, Psat1, Psma4, Psma5, Psma6, Psma7, Psmb2, Psmb3, Psmb4, Psmb5, Psmb6, Psmb7, Psmc1, Psmc2, Psmc4, Psmd1, Psmd14, Psmd2, Psmd3, Psmd6, Psmd8, Psmf1, Psmg2, Psmg3, Psmg4, Psph, Ptdss2, Ptges2, Ptpmt1, Ptprn2, Ptrh2, Pum3, Pus1, Pus7, Pxmp4, Pycr1, Pyurf, Qpct, Qsox2, Qtrt1, Rab11fip3, Rab33b, Rabggtb, Rack1, Rad21, Rad23a, Ralgps1, Ran, Ranbp1, Ranbp1l1, Rangrf, Rasd2, Rbis, Rbm28, Rbp2, Rcc2, Rcor1, Rec8, Reep6, Relt, Ret, Retsat, Rexo2, Rfc2, Rhbdd1, Rhbdd2, Rhbg, Rhof, Rhpn2, Ribc1, Rims2, Riok3, Riox1, Rnf126, Rnf152, Rnf185, Rnf4, Rnf6, Rnmt, Rnps1, Rogdi, Rp1, Rpain, Rpf2, Rpl10a, Rpl10al2, Rpl10l, Rpl12, Rpl13, Rpl14, Rpl15, Rpl18a, Rpl22l1, Rpl23a, Rpl24, Rpl27, Rpl28, Rpl29, Rpl3, Rpl32, Rpl35, Rpl35l1, Rpl37l1, Rpl39, Rpl4, Rpl4-ps1, Rpl6, Rpl7a, Rpl7l1, Rplp0, Rplp2, Rplp2l2, Rpp38, Rps10, Rps10l7, Rps12, Rps13, Rps17, Rps18, Rps18l1, Rps19, Rps20, Rps20l1, Rps25, Rps25l3, Rps5, Rps6ka5, Rps8, Rpusd3, Rrp1, Rrp12, Rrp15, Rrp7a, Rrp9, Rrs1, Rsad1, Rsl24d1, Rtca, Rundc3a, Rusc1, Ruvbl1 (PMID 38583503)
